EC 3.2.1.55: non-reducing end alpha-L-arabinofuranosidase (BRENDA) (part 8 of 17)
Reaction: hydrolysis of terminal non-reducing alpha-L-arabinofuranoside residues in alpha-L-arabinosides

Protein in Thermomyces dupontii: studied in [Guerfali 2010, Guerfali 2011]
Substrates and products in Thermomyces dupontii: 4-nitrophenyl alpha-L-arabinofuranoside + H2O -> 4-nitrophenol + L-arabinofuranose [Guerfali 2010]; 4-nitrophenyl alpha-L-arabinofuranoside + H2O -> 4-nitrophenol + alpha-L-arabinofuranose (100% activity) [Guerfali 2011]; 4-nitrophenyl beta-D-mannoside + H2O -> 4-nitrophenol + D-mannose (3.4% activity compared to 4-nitrophenyl alpha-L-arabinofuranoside) [Guerfali 2011]; 4-nitrophenyl beta-D-xylopyranoside + H2O -> 4-nitrophenol + beta-D-xylopyranose (52% activity compared to 4-nitrophenyl alpha-L-arabinofuranoside) [Guerfali 2011]; no activity with 4-nitrophenyl alpha-L-arabinopyranoside, 4-nitrophenyl beta-D-glucopyranoside, and 4-nitrophenyl beta-D-cellobioside [Guerfali 2011]
Metals and ions in Thermomyces dupontii: Ca2+ (133% activity at 5 mM) [Guerfali 2011]; Co2+ (123% activity at 5 mM) [Guerfali 2011]; Mg2+ (114% activity at 5 mM) [Guerfali 2011]; Mn2+ (135% activity at 5 mM Mn2+, the activity of apo-alpha-L-arabinofuranosidase is recovered (48% of reactivation) in the presence of 1 mM Mn2+) [Guerfali 2011]; not influenced by Ba2+ [Guerfali 2011]; the removal of metals from alpha-L-arabinofuranosidase results into almost complete loss of activity and apoenzyme of alpha-L-arabinofuranosidase displays only about 7.6% residual activity [Guerfali 2011]; Na+ (119% activity at 5 mM) [Guerfali 2011]
Activators (+) in Thermomyces dupontii: 2-mercaptoethanol (120% activity at 10 mM) [Guerfali 2011]; not influenced by dithiothreitol [Guerfali 2011]; Urea (118% activity at 10 mM) [Guerfali 2011]
Inhibitors (-) in Thermomyces dupontii: arabinose and arabitol are strong repressors of enzyme secretion [Guerfali 2010]; Cu2+ (7% residual activity at 5 mM) [Guerfali 2011]; EDTA (13% residual activity at 10 mM) [Guerfali 2011]; Hg2+ (2% residual activity at 5 mM) [Guerfali 2011]; SDS (30% residual activity at 10 mM) [Guerfali 2011]; Zn2+ (11% residual activity at 5 mM) [Guerfali 2011]
KM in Thermomyces dupontii: 0.77 mM for 4-nitrophenyl alpha-L-arabinofuranoside (in 50 mM potassium phosphate buffer (pH 7.0), at 50°C) [Guerfali 2011]
kcat in Thermomyces dupontii: 14.3 s-1 for 4-nitrophenyl alpha-L-arabinofuranoside (in 50 mM potassium phosphate buffer (pH 7.0), at 50°C) [Guerfali 2011]
kcat/KM in Thermomyces dupontii: 18 mM-1 s-1 for 4-nitrophenyl alpha-L-arabinofuranoside (in 50 mM potassium phosphate buffer (pH 7.0), at 50°C) [Guerfali 2011]
Specific activity in Thermomyces dupontii: 1.8 µmol/min/mg (culture supernatant, in 50 mM potassium phosphate buffer (pH 7.0), at 50°C) [Guerfali 2011]; 49 µmol/min/mg (after 26.7fold purification, in 50 mM potassium phosphate buffer (pH 7.0), at 50°C) [Guerfali 2011]
Source tissue in Thermomyces dupontii: cell culture (optimization and evaluation of the culture conditions of alpha-L-arabinofuranosidase production by Talaromyces thermophilus, modelling, overview. Wheat bran is the best carbon source. Arabinose and arabitol are strong repressors of enzyme secretion. Except for sodium nitrate, all tested nitrogen sources stimulate alpha-L-arabinofuranosidase production, especially organic nitrogen sources, yeast extract gives the best yields) [Guerfali 2010]
Subunits in Thermomyces dupontii: monomer (1 * 35000, SDS-PAGE) [Guerfali 2011]
Molecular weight in Thermomyces dupontii: 35000 Da (gel filtration) [Guerfali 2011]
pH optimum in Thermomyces dupontii: 7 [Guerfali 2010]; 6-7 [Guerfali 2011]
Temperature optimum in Thermomyces dupontii: 55 °C [Guerfali 2010, Guerfali 2011]
Temperature range in Thermomyces dupontii: 30-75 °C [Guerfali 2010]
pH stability in Thermomyces dupontii: 4-9 (over 80% remaining activity within this range) [Guerfali 2010]; 6-8 (very stable at pH 6.0-8.0 at 4°C, after incubation at pH 6.0, the enzyme is slightly activated relatively to its starting activity, measured under standard conditions. At pH 9.0, alpha-l-arabinofuranosidase retains up to 70% of its initial activity) [Guerfali 2011]
Thermal stability in Thermomyces dupontii: 45-50 °C (native crude enzyme, pH 7.0, over 90% activity remaining after 10 h) [Guerfali 2010]; 55 °C (native crude enzyme, pH 7.0, half-life is 10 h) [Guerfali 2010]; 60 °C (native crude enzyme, pH 7.0, 42% activity remaining after 10 h) [Guerfali 2010]; 65 °C (native crude enzyme, pH 7.0, 26% activity remaining after 10 h) [Guerfali 2010]; 60 °C (the half-life of the enzyme at 60°C is approximately 2 h. The activity is stable over 7 h at 50°C and is slightly affected at 55°C with a half-life of 4 h. At 70°C, the enzyme is rapidly inactivated and has a half-life of 30 min) [Guerfali 2011]
Purification in Thermomyces dupontii: ammonium sulfate precipitation, Q-sepharose column chromatography, Sephacryl S-200 gel filtration and Mono Q column chromatography [Guerfali 2011]
Names used in Thermomyces dupontii: alpha-L-arabinofuranosidase [Guerfali 2010, Guerfali 2011]

Protein in Fusarium graminearum: gene fg03054.1 [Carapito 2009]
Reaction and mechanism in Fusarium graminearum: 1,5-alpha-L-arabinofuranohexaose + 5 H2O = 6 alpha-L-arabinofuranose (catalytic mechanism and substrate binding structure, overview) [Carapito 2009]
Natural substrates and products in Fusarium graminearum: alpha-L-arabinan + H2O -> alpha-1,5-L-arabinobiose + ? (the enzyme is highly active and displays a strict substrate specificity for linear alpha-1,5-L-arabinan; product: the enzyme releases alpha-1,5-L-arabinobiose from the nonreducing end of the polysaccharide) [Carapito 2009]
Substrates and products in Fusarium graminearum: alpha-1,5-L-arabinohexaose + H2O -> alpha-1,5-L-arabinobiose + alpha-1,5-L-arabinotetraose [Carapito 2009]; alpha-1,5-L-arabinopentaose + H2O -> alpha-1,5-L-arabinobiose + alpha-1,5-L-arabinotriose [Carapito 2009]; alpha-1,5-L-arabinotetraose + H2O -> alpha-1,5-L-arabinobiose [Carapito 2009]; alpha-1,5-L-arabinotriose + H2O -> alpha-1,5-L-arabinobiose + alpha-L-arabinose [Carapito 2009]; alpha-L-arabinan + H2O -> oligo-alpha-1,5-L-arabinose + ? (product: the enzyme releases alpha-1,5-L-arabinobiose from the nonreducing end of the polysaccharide) [Carapito 2009]; no activity with 4-nitrophenyl-alpha-L-arabinofuranoside, wheat arabinoxylan, and alpha-L-arabinobiose, the configuration of bound arabinobiose is consistent with the retaining mechanism proposed for the GH93 family [Carapito 2009]
KM in Fusarium graminearum: kinetics [Carapito 2009]; 2.03 mM for alpha-1,5-L-arabinohexaose (pH 5.0, 40°C, wild-type enzyme) [Carapito 2009]; 3.56 mM for alpha-1,5-L-arabinotriose (pH 5.0, 40°C, wild-type enzyme) [Carapito 2009]; 3.96 mM for alpha-1,5-L-arabinopentaose (pH 5.0, 40°C, wild-type enzyme) [Carapito 2009]; 9.26 mM for alpha-1,5-L-arabinotetraose (pH 5.0, 40°C, wild-type enzyme) [Carapito 2009]
kcat in Fusarium graminearum: 81000 s-1 for alpha-1,5-L-arabinopentaose (pH 5.0, 40°C, wild-type enzyme) [Carapito 2009]; 94000 s-1 for alpha-1,5-L-arabinohexaose (pH 5.0, 40°C, wild-type enzyme) [Carapito 2009]; 105000 s-1 for alpha-1,5-L-arabinotetraose (pH 5.0, 40°C, wild-type enzyme) [Carapito 2009]; 113000 s-1 for alpha-1,5-L-arabinotriose (pH 5.0, 40°C, wild-type enzyme) [Carapito 2009]
kcat/KM in Fusarium graminearum: 11300 mM-1 s-1 for alpha-1,5-L-arabinotetraose (pH 5.0, 40°C, wild-type enzyme) [Carapito 2009]; 20500 mM-1 s-1 for alpha-1,5-L-arabinopentaose (pH 5.0, 40°C, wild-type enzyme) [Carapito 2009]; 31700 mM-1 s-1 for alpha-1,5-L-arabinotriose (pH 5.0, 40°C, wild-type enzyme) [Carapito 2009]; 46600 mM-1 s-1 for alpha-1,5-L-arabinohexaose (pH 5.0, 40°C, wild-type enzyme) [Carapito 2009]
Specific activity in Fusarium graminearum: 113 µmol/min/mg (substrate sugar beet arabinan) [Carapito 2009]; 1065 µmol/min/mg (substrate sugar beet debranched alpha-1,5-L-arabinan) [Carapito 2009]
Function in Fusarium graminearum: physiological function (alpha-L-arabinanases are essential glycosyl hydrolases participating in the complete hydrolysis of hemicellulose) [Carapito 2009]
Variants in Fusarium graminearum: E170A (site-directed mutagenesis of a catalytic residue, inactive mutant) [Carapito 2009]; E242A (site-directed mutagenesis of a catalytic residue, the mutant shows 7% of wild-type enzyme activity) [Carapito 2009]; Y337A (site-directed mutagenesis of a catalytic residue, inactive mutant) [Carapito 2009]
Subunits in Fusarium graminearum: monomer (Arb93A has a six-bladed beta-propeller fold) [Carapito 2009]
pH optimum in Fusarium graminearum: 5 [Carapito 2009]
pH range in Fusarium graminearum: 3-9 (over 80% of maximal activity at pH 4.0-6.0) [Carapito 2009]
Temperature optimum in Fusarium graminearum: 40 °C [Carapito 2009]
Temperature range in Fusarium graminearum: 20-60 °C (over 80% of maximal activity at 30-50°C) [Carapito 2009]
Crystal structure in Fusarium graminearum: purified recombinant free enzyme and in complex with alpha-1,5-L-arabinobiose, hanging drop vapor diffusion method, mixing of 0.001 ml of protein solution, containing 7.8 mg/ml protein, with an equal volume of reservoir solution containing 10% PEG 20000, 100 mM Tris, pH 8.5, and 100 mM MgCl2, 20°C. Selenomethionine crystals are obtained from a solution containing 25% PEG 550 MME, 100 mM HEPES, pH 7.5, and at 11.6 mg/ml protein. The complex of selenomethionine-substituted crystals with alpha-L-arabinobiose is obtained from 22% PEG 4000, 100 mM HEPES, pH 7.5, and 50 mM ammonium sulfate, for 2 h at room temperature mixed with 1 mM alpha-methyl-1,5-arabinotetraose, the precursor of alpha-1,5-L-arabinose. X-ray diffraction structure determination and analysis at 1.85 A and 2.05 A resolution, respectively [Carapito 2009]
Cloning in Fusarium graminearum: gene fg03054.1, expression of His-tagged wild-type and mutant enzymes in Escherichia coli strain TOP10 [Carapito 2009]
Purification in Fusarium graminearum: recombinant His-tagged wild-type and mutant enzymes from Escherichia coli strain TOP10 by metal affinity and anion exchange chromatography [Carapito 2009]
Application in Fusarium graminearum: industry (alpha-L-arabinanases are essential glycosyl hydrolases participating in the complete hydrolysis of hemicellulose, a natural resource for various industrial processes, such as bioethanol or pharmaceuticals production) [Carapito 2009]; synthesis (alpha-L-arabinanases are essential glycosyl hydrolases participating in the complete hydrolysis of hemicellulose, a natural resource for various industrial processes, such as bioethanol or pharmaceuticals production) [Carapito 2009]
Names used in Fusarium graminearum: Arb93A [Carapito 2009]; exo-alpha-L-arabinanase [Carapito 2009]; the enzyme belongs to the glycosylhydrolase family GH93 [Carapito 2009]

Protein in Selenomonas ruminantium: studied in [Jordan 2007]
Substrates and products in Selenomonas ruminantium: p-nitrophenyl-alpha-L-arabinofuranoside + H2O -> p-nitrophenol + L-arabinofuranose [Jordan 2007]
KM in Selenomonas ruminantium: 0.771 mM for p-nitrophenyl-alpha-L-arabinofuranoside (pH 5.3, 25°C, mutant enzyme D14A) [Jordan 2007]; 0.779 mM for p-nitrophenyl-alpha-L-arabinofuranoside (pH 5.3, 25°C, mutant enzyme D127A) [Jordan 2007]; 0.81 mM for p-nitrophenyl-alpha-L-arabinofuranoside (pH 5.3, 25°C, wild-type enzyme) [Jordan 2007]; 1.33 mM for p-nitrophenyl-alpha-L-arabinofuranoside (pH 5.3, 25°C, mutant enzyme E186A) [Jordan 2007]; 5.1 mM for p-nitrophenyl-alpha-L-arabinofuranoside (pH 5.3, 25°C, mutant enzyme R290G) [Jordan 2007]; 5.82 mM for p-nitrophenyl-alpha-L-arabinofuranoside (pH 5.3, 25°C, mutant enzyme F508A) [Jordan 2007]; 7.97 mM for p-nitrophenyl-alpha-L-arabinofuranoside (pH 5.3, 25°C, mutant enzyme R290A) [Jordan 2007]; 9.07 mM for p-nitrophenyl-alpha-L-arabinofuranoside (pH 5.3, 25°C, mutant enzyme R290V) [Jordan 2007]; 17.7 mM for p-nitrophenyl-alpha-L-arabinofuranoside (pH 5.3, 25°C, mutant enzyme R290Q) [Jordan 2007]; 26.8 mM for p-nitrophenyl-alpha-L-arabinofuranoside (pH 5.3, 25°C, mutant enzyme F31A) [Jordan 2007]; 40.5 mM for p-nitrophenyl-alpha-L-arabinofuranoside (pH 5.3, 25°C, mutant enzyme R290K) [Jordan 2007]; 52.1 mM for p-nitrophenyl-alpha-L-arabinofuranoside (pH 5.3, 25°C, mutant enzyme R290H) [Jordan 2007]
kcat in Selenomonas ruminantium: 0.0000134 s-1 for p-nitrophenyl-alpha-L-arabinofuranoside (pH 5.3, 25°C, mutant enzyme D127A) [Jordan 2007]; 0.000239 s-1 for p-nitrophenyl-alpha-L-arabinofuranoside (pH 5.3, 25°C, mutant enzyme E186A) [Jordan 2007]; 0.000936 s-1 for p-nitrophenyl-alpha-L-arabinofuranoside (pH 5.3, 25°C, mutant enzyme D14A) [Jordan 2007]; 0.00553 s-1 for p-nitrophenyl-alpha-L-arabinofuranoside (pH 5.3, 25°C, mutant enzyme R290G) [Jordan 2007]; 0.0149 s-1 for p-nitrophenyl-alpha-L-arabinofuranoside (pH 5.3, 25°C, mutant enzyme R290A) [Jordan 2007]; 0.0175 s-1 for p-nitrophenyl-alpha-L-arabinofuranoside (pH 5.3, 25°C, mutant enzyme R290V) [Jordan 2007]; 0.158 s-1 for p-nitrophenyl-alpha-L-arabinofuranoside (pH 5.3, 25°C, mutant enzyme R290H) [Jordan 2007]; 0.275 s-1 for p-nitrophenyl-alpha-L-arabinofuranoside (pH 5.3, 25°C, mutant enzyme R290Q) [Jordan 2007]; 0.426 s-1 for p-nitrophenyl-alpha-L-arabinofuranoside (pH 5.3, 25°C, mutant enzyme R290K) [Jordan 2007]; 1.09 s-1 for p-nitrophenyl-alpha-L-arabinofuranoside (pH 5.3, 25°C, mutant enzyme F508A) [Jordan 2007]; 2.68 s-1 for p-nitrophenyl-alpha-L-arabinofuranoside (pH 5.3, 25°C, wild-type enzyme) [Jordan 2007]; 9.33 s-1 for p-nitrophenyl-alpha-L-arabinofuranoside (pH 5.3, 25°C, mutant enzyme F31A) [Jordan 2007]
Variants in Selenomonas ruminantium: D127A (kcat/Km for p-nitrophenyl-alpha-L-arabinofuranoside is 191860fold lower than wild-type value) [Jordan 2007]; D14A (kcat/Km for p-nitrophenyl-alpha-L-arabinofuranoside is 2727fold lower than wild-type value) [Jordan 2007]; E186A (kcat/Km for p-nitrophenyl-alpha-L-arabinofuranoside is 18333fold lower than wild-type value) [Jordan 2007]; F31A (kcat/Km for p-nitrophenyl-alpha-L-arabinofuranoside is 9.5fold lower than wild-type value) [Jordan 2007]; F508A (kcat/Km for p-nitrophenyl-alpha-L-arabinofuranoside is 18fold lower than wild-type value) [Jordan 2007]; H248A (kcat/Km for p-nitrophenyl-alpha-L-arabinofuranoside is 334fold lower than wild-type value) [Jordan 2007]; R290A (kcat/Km for p-nitrophenyl-alpha-L-arabinofuranoside is 1765fold lower than wild-type value) [Jordan 2007]; R290G (kcat/Km for p-nitrophenyl-alpha-L-arabinofuranoside is 3028fold lower than wild-type value) [Jordan 2007]; R290H (kcat/Km for p-nitrophenyl-alpha-L-arabinofuranoside is 1089fold lower than wild-type value) [Jordan 2007]; R290K (kcat/Km for p-nitrophenyl-alpha-L-arabinofuranoside is 314fold lower than wild-type value) [Jordan 2007]; R290Q (kcat/Km for p-nitrophenyl-alpha-L-arabinofuranoside is213fold lower than wild-type value) [Jordan 2007]; R290V (kcat/Km for p-nitrophenyl-alpha-L-arabinofuranoside is 1709fold lower than wild-type value) [Jordan 2007]; W73A (kcat/Km for p-nitrophenyl-alpha-L-arabinofuranoside is 2520fold lower than wild-type value) [Jordan 2007]
Names used in Selenomonas ruminantium: beta-D-xylosidase/alpha-L-arabinofuranosidase (bifunctional enzyme displaying activity of EC 3.2.1.37 and EC 3.2.1.55) [Jordan 2007]

Protein in Aspergillus sojae: studied in [Kimura 1995, Tsujibo 2002, Oshima 2005]
Natural substrates and products in Aspergillus sojae: oat spelt xylan + H2O -> L-arabinose + ? [Kimura 1995, Tsujibo 2002]; wheat bran + H2O -> L-arabinose + ? [Kimura 1995]; alpha-1,5-L-arabinan + H2O -> L-Araalpha(1-5)Ara + ? [Oshima 2005]
Substrates and products in Aspergillus sojae: L-arabinan + H2O -> (1,5-alpha-L-arabinose)25 + ? [Kimura 1995]; L-arabinoxylan + H2O => L-arabinose + ? [Kimura 1995, Tsujibo 2002]; enzyme cannot hydrolyze p-nitrophenyl beta-D-galactopyranoside [Kimura 1995]; p-nitrophenyl-alpha-L-arabinofuranoside + H2O -> p-nitrophenol + L-arabinose [Kimura 1995, Tsujibo 2002]; phenyl alpha-L-arabinofuranoside + H2O => L-arabinose + phenol [Tsujibo 2002]
Activators (+) in Aspergillus sojae: SDS (5 mM) [Oshima 2005]
Inhibitors (-) in Aspergillus sojae: EDTA [Kimura 1995, Tsujibo 2002]; Mn2+ [Kimura 1995]; Ag+ (1 M) [Oshima 2005]; Cr2+ (1 M) [Oshima 2005]
Specific activity in Aspergillus sojae: 69.5 µmol/min/mg [Kimura 1995]
Source tissue in Aspergillus sojae: culture fluid [Oshima 2005]
Subunits in Aspergillus sojae: monomer (1 * 34300, SDS-PAGE) [Kimura 1995]; monomer (1* 41000-43000 SDS-PAGE, gel filtration) [Oshima 2005]
Molecular weight in Aspergillus sojae: 34000 Da (gel filtration) [Kimura 1995]; 34300 Da (SDS-PAGE) [Kimura 1995]; 41000 Da (SDS-PAGE) [Oshima 2005]; 43000 Da (gel filtration chromatography) [Oshima 2005]
pH optimum in Aspergillus sojae: 5 [Kimura 1995, Tsujibo 2002]
pH range in Aspergillus sojae: 6-8 [Oshima 2005]
Temperature optimum in Aspergillus sojae: 50 °C [Kimura 1995]; 60 °C [Kimura 1995, Tsujibo 2002]
Temperature range in Aspergillus sojae: 45 °C (up to) [Oshima 2005]
pH stability in Aspergillus sojae: 5-9 [Kimura 1995]; 6-8 [Oshima 2005]
Thermal stability in Aspergillus sojae: 50 °C (stable up to) [Kimura 1995]; 45 °C (stable up to 45°C) [Oshima 2005]
Stability in Aspergillus sojae: stable between pH 6.0 and 8.0 and up to 45°C [Oshima 2005]
Application in Aspergillus sojae: nutrition (most commonly used in soy sauce manufacture for producing koji mold) [Kimura 1995]; biotechnology (degradation of lignocellulose, hemicellulose and pectin) [Oshima 2005]; nutrition (clarification of fruit juices for wine industry) [Oshima 2005]
Names used in Aspergillus sojae: alpha-L-arabinofuranosidase [Oshima 2005]; exo-1,5-alpha-L-arabinanase [Oshima 2005]

Protein in Bacillus pumilus: xylanolytic bacterium, strain PS213 [Degrassi 2003]; PS213 [Numan 2006]; Q2MJP5 [Pei 2008]
Substrates and products in Bacillus pumilus: 4-nitrophenyl alpha-L-arabinofuranoside + H2O -> 4-nitrophenol + alpha-L-arabinofuranose [Degrassi 2003]; the enzyme releases arabinose from oat spelt xylan. No activity is detected with 4-nitrophenyl beta-D-glucopyranoside, 4-nitrophenyl alpha-D-xylopyranoside, and 4-nitrophenyl beta-D-xylopyranoside [Pei 2008]; p-nitrophenyl alpha-L-arabinofuranoside + H2O -> p-nitrophenol + L-arabinofuranose [Pei 2008]
Metals and ions in Bacillus pumilus: Mn2+ (1 mM, 1.8fold activation) [Pei 2008]
Inhibitors (-) in Bacillus pumilus: Cu2+ (1 mM, 15% inhibition) [Pei 2008]; Hg2+ (1 mM, complete inhibition) [Pei 2008]
KM in Bacillus pumilus: 1.7 mM for 4-nitrophenyl-alpha-L-arabinofuranoside (pH 7.0, 37°C) [Degrassi 2003]; 1.05 mM for p-nitrophenyl alpha-L-arabinofuranoside [Pei 2008]
Localisation in Bacillus pumilus: extracellular (secretion to the cell culture medium containing arabinogalactan or oat meal) [Degrassi 2003]; extracellular [Pei 2008]
Source tissue in Bacillus pumilus: culture medium [Pei 2008]
Subunits in Bacillus pumilus: tetramer (4 * 56000-60000, SDS-PAGE) [Degrassi 2003]
Molecular weight in Bacillus pumilus: 220000 Da (gel filtration) [Degrassi 2003]; 22060 Da (mass spectrometry) [Numan 2006]
pH optimum in Bacillus pumilus: 7 [Degrassi 2003, Numan 2006]; 6.4 (substrate: p-nitrophenyl alpha-L-arabinofuranoside) [Pei 2008]
pH range in Bacillus pumilus: 5.2-7.6 (pH 5.2: about 60% of maximal activity, pH 7.6: about 60% of maximal activity, substrate: p-nitrophenyl alpha-L-arabinofuranoside) [Pei 2008]
Temperature optimum in Bacillus pumilus: 55 °C [Degrassi 2003, Numan 2006]; 60 °C [Pei 2008]
Temperature range in Bacillus pumilus: 45-75 °C (45°C: about 70% of maximal activity, 75°C: about 65% of maximal activity, substrate: p-nitrophenyl alpha-L-arabinofuranoside) [Pei 2008]
pI in Bacillus pumilus: 4.9 [Degrassi 2003]
pH stability in Bacillus pumilus: 5.2-7.6 (65°C, 1 h, stable) [Pei 2008]
Thermal stability in Bacillus pumilus: 65 °C (loss of 80% activity after 2 h) [Degrassi 2003]; 75 °C (50% loss of activity after 135 min) [Degrassi 2003]; 70 °C (half-ife: 1 h) [Pei 2008]
Cloning in Bacillus pumilus: overexpression in Escherichia coli [Pei 2008]
Purification in Bacillus pumilus: to homogeneity from cell culture supernatant [Degrassi 2003]
Application in Bacillus pumilus: biotechnology (degradation of lignocellulose, hemicellulose and pectin) [Numan 2006]; food industry (clarification of fruit juices for wine industry) [Numan 2006]
Names used in Bacillus pumilus: AF [Numan 2006]; alpha-L-Afase [Numan 2006]; alpha-L-arabinofuranosidase [Numan 2006]; alpha-L-arabinofuranoside arabinofuranohydrolase [Numan 2006]; AraB [Pei 2008]

Protein in Ruminiclostridium josui: A0A1Q2U2H0 [Orita 2017]; studied in [Wang 2018b]
Substrates and products in Ruminiclostridium josui: 23,33-di-alpha-L-arabinofuranosylxylotriose + H2O -> arabinose + ? [Orita 2017]; no activity with oat-spelt xylan, beechwood xylan, birchwood xylan, rice straw powder, 32-alpha-L-arabinofuranosyl xylobiose or 23-alpha-L-arabinofuranosyl xylotriose [Orita 2017]; rye arabinoxylan + H2O -> arabinose + ? (high activity) [Orita 2017]; wheat arabinoxylan + H2O -> arabinose + ? (high activity) [Orita 2017]; 2(3),3(3)-di-alpha-L-arabinofuranosyl xylotriose + H2O -> ? (low activity) [Wang 2018b]; 2(3)-alpha-L-arabinofuranosyl xylotriose + H2O -> arabinose + xylotriose (high activity) [Wang 2018b]; 3(2)-alpha-L-arabinofuranosyl xylobiose + H2O -> ? (high activity) [Wang 2018b]; 3(3)-alpha-L-arabinofuranosyl xylotetraose + H2O -> arabinose + xylotetraose (high activity) [Wang 2018b]; hydrolysis of either 1,2- or 1,3-linkage of doubly arabinosylated xylosyl residues in addition to 1,2- and 1,3-linkages of singly arabinosylated xylosyl residues [Wang 2018b]
Specific activity in Ruminiclostridium josui: 23 µmol/min/mg (substrate: 2(3),3(3)-di-alpha-L-arabinofuranosyl xylotriose, pH 7.0, 45°C) [Wang 2018b]; 410 µmol/min/mg (substrate: 3(3)-alpha-L-arabinofuranosyl xylotetraose, pH 7.0, 45°C) [Wang 2018b]; 1630 µmol/min/mg (substrate: 2(3)-alpha-L-arabinofuranosyl xylotriose, pH 7.0, 45°C) [Wang 2018b]; 2300 µmol/min/mg (substrate: 3(2)-alpha-L-arabinofuranosyl xylobiose, pH 7.0, 45°C) [Wang 2018b]
Subunits in Ruminiclostridium josui: x * 80000, SDS-PAGE [Orita 2017]; x * 81302, calculated from amino acid sequence [Orita 2017]; x * 85000, SDS-PAGE [Wang 2018b]
Molecular weight in Ruminiclostridium josui: 84570 Da (calculated from sequence) [Wang 2018b]; 85000 Da (SDS-PAGE) [Wang 2018b]
pH optimum in Ruminiclostridium josui: 6 [Orita 2017]; 5.5 (RjAbf62A-Axe6A, containing all four modules but lacking the signal peptide) [Wang 2018b]; 6 (substrate: alpha-D-cellobiose octaacetate. Enzyme derivative RjAbf62A-CBM6, containing the glycoside hydrolase family 62 (GH62) catalytic module and the family 6 carbohydrate binding module (CBM6)) [Wang 2018b]
Temperature optimum in Ruminiclostridium josui: 50 °C [Orita 2017]; 50 °C (substrate: alpha-D-cellobiose octaacetate. Enzyme derivative RjAbf62A-CBM6, containing the glycoside hydrolase family 62 (GH62) catalytic module and the family 6 carbohydrate binding module (CBM6)) [Wang 2018b]; 55 °C (RjAbf62A-Axe6A, containing all four modules but lacking the signal peptide) [Wang 2018b]
pH stability in Ruminiclostridium josui: 5-11 (4°C, RjAbf62A-Axe6A, containing all four modules but lacking the signal peptide is stable for 16 h) [Wang 2018b]; 6-10 (4°C, enzyme derivative RjAbf62A-CBM6, containing the glycoside hydrolase family 62 (GH62) catalytic module and the family 6 carbohydrate binding module (CBM6)retains its initial activity after a 16 h incubation) [Wang 2018b]
Cloning in Ruminiclostridium josui: expressed in Escherichia coli BL21-CodonPlus (DE3)-RIPL cells [Orita 2017]; Abf62A-Axe6A is a modular enzyme comprising (in order from the N-terminus): an N-terminal signal peptide, a glycoside hydrolase family 62 (GH62) catalytic module, a family 6 carbohydrate binding module (CBM6), a dockerin module and an additional carbohydrate esterase family 6 catalytic module (CE6). Three Abf62A-Axe6A derivatives are constructed, overexpressed in Escherichia coli, purified, and biochemically characterized: 1. RjAbf62A-Axe6A, containing all four modules but lacking the signal peptide, 2. RjAbf62A-CBM6, containing the GH62 and CBM6 modules, and 3. RjAxe6A, containing only CE6 [Wang 2018b]
Purification in Ruminiclostridium josui: His-Trap column chromatography [Orita 2017]
Names used in Ruminiclostridium josui: arabinoxylan alpha-L-1,3-arabinofuranohydrolase [Orita 2017]; arabinoxylan arabinofuranohydrolase [Orita 2017]; Axh43B [Orita 2017]; Abf62A-Axe6A [Wang 2018b]; alpha-L-arabinofuranosidase [Wang 2018b]

Protein in Aureobasidium pullulans: studied in [Debeche 2000, De Ioannes 2000, Yanai 2000, Makkonen 2005]; abfA (Q6RKQ1) [de Wet 2008]
Substrates and products in Aureobasidium pullulans: phenyl alpha-L-arabinofuranoside + H2O => L-arabinose + phenol [Debeche 2000, De Ioannes 2000, Yanai 2000]; p-nitrophenyl-alpha-L-arabinofuranoside + H2O -> p-nitrophenol + alpha-L-arabinofuranose [Makkonen 2005]; alpha-1,5-L-arabinopentaose + H2O -> L-arabinose + ? (low activity) [de Wet 2008]; alpha-1,5-L-arabinotetraose + H2O -> L-arabinose + ? (low activity) [de Wet 2008]; alpha-1,5-L-arabinotriose + H2O -> L-arabinose + ? (low activity) [de Wet 2008]; arabinoxylan + H2O -> ? (the enzyme releases arabinose from maize fiber, oat spelt arabinoxylan, and wheat arabinoxylan, but not from larch wood arabinogalactan or alpha-1,5-debranched arabinan) [de Wet 2008]; p-nitrophenyl-alpha-L-arabinofuranoside + H2O -> p-nitrophenol + L-arabinofuranose [de Wet 2008]
Inhibitors (-) in Aureobasidium pullulans: arabinose (noncompetitive inhibitor, 56% inhibition at 50 mM) [de Wet 2008]
KM in Aureobasidium pullulans: 3.7 mM for p-nitrophenyl-alpha-L-arabinofuranoside [de Wet 2008]
Source tissue in Aureobasidium pullulans: pulp [Makkonen 2005]
Subunits in Aureobasidium pullulans: monomer (1 * 49000, SDS-PAGE) [de Wet 2008]; monomer (1 * 49900, calculated from sequence) [de Wet 2008]
Molecular weight in Aureobasidium pullulans: 36000 Da (gel filtration) [de Wet 2008]; 49000 Da (1 * 49000, SDS-PAGE) [de Wet 2008]; 49900 Da (1 * 49900, calculated from sequence) [de Wet 2008]
pH optimum in Aureobasidium pullulans: 5 [Makkonen 2005]; 3.5-4 [de Wet 2008]
pH range in Aureobasidium pullulans: 2-5 (pH 2.0: about 65% of maximal activity, pH 5.0: about 50% of maximal activity) [de Wet 2008]
Temperature optimum in Aureobasidium pullulans: 50 °C [Makkonen 2005]; 55 °C [de Wet 2008]
Temperature range in Aureobasidium pullulans: 45-60 °C (45°C: about 55% of maximal activity, 60°C: about 70% of maximal activity) [de Wet 2008]
pI in Aureobasidium pullulans: 4.97 (calculated from sequence) [de Wet 2008]
pH stability in Aureobasidium pullulans: 2.2 (15 min, complete inactivation) [de Wet 2008]; 3 (half-life: 29 min) [de Wet 2008]; 4-5 (2 h, stable) [de Wet 2008]; 6 (15 min, complete inactivation) [de Wet 2008]
Thermal stability in Aureobasidium pullulans: 50 °C (2 h, stable) [de Wet 2008]
Cloning in Aureobasidium pullulans: expression in Saccharomyces cerevisiae [de Wet 2008]
Purification in Aureobasidium pullulans: recombinant enzyme [de Wet 2008]
Application in Aureobasidium pullulans: nutrition (removal of hemicellulose from pulp) [Makkonen 2005]
Names used in Aureobasidium pullulans: arabinofuranosidase [Makkonen 2005]; L-arabinofuranosidase [Makkonen 2005]; AkabfA [de Wet 2008]

References:
[Kimura 1995] Kimura, I.; Sasahara, H.; Tajima, S. Purification and characterization of two xylanases and an arabinofuranosidase from Aspergillus sojae (1995), J. Ferment. Bioeng., 80, 334-339.
[Debeche 2000] Debeche, T.; Cummings, N.; Connerton, I.; Debeire, P.; O'Donohue, M.J. Genetic and biochemical characterization of a highly thermostable alpha-L-arabinofuranosidase from Thermobacillus xylanilyticus (2000), Appl. Environ. Microbiol., 66, 1734-1736.
[De Ioannes 2000] De Ioannes, P.; Peirano, A.; Steiner, J.; Eyzaguirre, J. An alpha-L-arabinofuranosidase from Penicillium purpurogenum: Production, purification and properties (2000), J. Biotechnol., 76, 253-258.
[Yanai 2000] Yanai, T.; Sato, M. Purification and characterization of a novel alpha-L-arabinofuranosidase from Pichia capsulata X91 (2000), Biosci. Biotechnol. Biochem., 64, 1181-1188.
[Tsujibo 2002] Tsujibo, H.; Takada, C.; Wakamatsu, Y.; Kosaka, M.; Tsuji, A.; Miyamoto, K.; Inamori, Y. Cloning and expression of an alpha-L-arabinofuranosidase gene (stxIV) from Streptomyces thermoviolaceus OPC-520 (2002), Biosci. Biotechnol. Biochem., 66, 434-438.
[Degrassi 2003] Degrassi, G.; Vindigni, A.; Venturi, V. A thermostable alpha-arabinofuranosidase from xylanolytic Bacillus pumilus: purification and characterization (2003), J. Biotechnol., 101, 69-79.
[Makkonen 2005] Makkonen, H.P.; Nakas, J.P. Use of xylanase and arabinofuranosidase for arabinose removal from unbleached kraft pulp (2005), Biotechnol. Lett., 27, 1675-1679.
[Oshima 2005] Oshima, H.; Kimura, I.; Kimura, Y.; Tajima, S.; Izumori, K. Purification and characterization of an exo-1,5-alpha-L-arabinanase from Aspergillus sojae (2005), J. Appl. Glycosci., 52, 261-265.
[Numan 2006] Numan, M.T.; Bhosle, N.B. alpha-L-Arabinofuranosidases: the potential applications in biotechnology (2006), J. Ind. Microbiol. Biotechnol., 33, 247-260.
[de Wet 2008] de Wet, B.J.; Matthew, M.K.; Storbeck, K.; van Zyl, W.H.; Prior, B.A. Characterization of a family 54 alpha -L-arabinofuranosidase from Aureobasidium pullulans (2008), Appl. Microbiol. Biotechnol., 77, 975-983.
[Pei 2008] Pei, J.; Shao, W. Purification and characterization of an extracellular alpha-L-arabinosidase from a novel isolate Bacillus pumilus ARA and its over-expression in Escherichia coli (2008), Appl. Microbiol. Biotechnol., 78, 115-121.
[Jordan 2007] Jordan, D.B.; Li, X. Variation in relative substrate specificity of bifunctional beta -D-xylosidase/alpha-L-arabinofuranosidase by single-site mutations: Roles of substrate distortion and recognition (2007), Biochim. Biophys. Acta, 1774, 1192-1198.
[Guerfali 2010] Guerfali, M.; Chaabouni, M.; Gargouri, A.; Belghith, H. Improvement of alpha-L-arabinofuranosidase production by Talaromyces thermophilus and agro-industrial residues saccharification (2010), Appl. Microbiol. Biotechnol., 85, 1361-1372.
[Carapito 2009] Carapito, R.; Imberty, A.; Jeltsch, J.M.; Byrns, S.C.; Tam, P.H.; Lowary, T.L.; Varrot, A.; Phalip, V. Molecular basis of arabinobio-hydrolase activity in phytopathogenic fungi: crystal structure and catalytic mechanism of Fusarium graminearum GH93 exo-alpha-L-arabinanase (2009), J. Biol. Chem., 284, 12285-12296.
[Guerfali 2011] Guerfali, M.; Gargouri, A.; Belghith, H. Catalytic properties of Talaromyces thermophilus alpha-L-arabinofuranosidase and its synergistic action with immobilized endo-beta-1,4-xylanase (2011), J. Mol. Catal. B, 68, 192-199.
[Orita 2017] Orita, T.; Sakka, M.; Kimura, T.; Sakka, K. Characterization of Ruminiclostridium josui arabinoxylan arabinofuranohydrolase, RjAxh43B, and RjAxh43B-containing xylanolytic complex (2017), Enzyme Microb. Technol., 104, 37-43 .
[Wang 2018b] Wang, Y.; Sakka, M.; Yagi, H.; Kaneko, S.; Katsuzaki, H.; Kunitake, E.; Kimura, T.; Sakka, K. Ruminiclostridium josui Abf62A-Axe6A A tri-functional xylanolytic enzyme exhibiting alpha-l-arabinofuranosidase, endoxylanase, and acetylxylan esterase activities (2018), Enzyme Microb. Technol., 117, 1-8 .